dTDP-beta-L-mycarose (cpd04035) in ModelSEED biochemistry

formula C17H26N2O14P2, charge -2, mass 544.0; SMILES Cc1cn([C@H]2C[C@H](O)[C@@H](COP(=O)([O-])OP(=O)([O-])O[C@@H]3C[C@@](C)(O)[C@@H](O)[C@H](C)O3)O2)c(=O)[nH]c1=O; InChIKey WILFWCJMOXHLEQ-ORWDRJNOSA-L

Synonyms: dTDP-2,6-dideoxy-3-C-methyl-beta-L-ribo-hexose; dTDP-L-mycarose; dTDP-alpha-L-cladinose; dTDP-alpha-L-mycarose; dTDP-beta-L-cladinose; thymidine 5'-[3-(2,6-dideoxy-3-C-methyl-beta-L-ribo-hexopyranosyl) diphosphate]

KEGG C11916; MetaCyc CPD-13967; ChEBI 76814

Formed in:
- 2 H+ + dTDP-4-oxo-3-methyl-2,6-dideoxy-beta-L-glucose <=> dTDP-beta-L-mycarose (rxn03818)
- H+ + dTDP + 3-O-Mycarosylerythronolide B <=> dTDP-beta-L-mycarose + Erythronolide B (rxn03819, EC 2.4.1.-, 2.4.1.328)
- NADPH + H+ + dTDP-3-methyl-4-oxo-2,6-dideoxy-L-glucose <=> NADP + dTDP-beta-L-mycarose (rxn14389)
Consumed in:
- dTDP-beta-L-mycarose + Demethyllactenocin <=> H+ + dTDP + Demethylmacrocin (rxn14324, EC 2.4.1.318)
- NADP + dTDP-beta-L-mycarose <=> NADPH + H+ + dTDP-(2S,4R,6S)-4,6-dihydroxy-2,4-dimethyloxan-3-one (rxn23258, EC 1.1.1.-)
- dTDP-beta-L-mycarose + demethyllactenocin <=> H+ + dTDP + Demethylmacrocin (rxn48920)